Reaction: NAD+ + H2O + L-Isoleucine <-> NADH + H+ + NH3 + (S)-3-Methyl-2-oxopentanoate (SABIO-RK)
Pathways: Biosynthesis of secondary metabolites; Metabolic pathways; Valine, leucine and isoleucine biosynthesis
KEGG Reaction: R02196